RHEA:69260: (Z)-(2R)-2-hydroxy-3-butenyl-N-(sulfonatooxy)methanimidothioate = (3R)-3-hydroxy-3-(thiiran-2-yl)propanenitrile + sulfate

Left side:
- (Z)-(2R)-2-hydroxy-3-butenyl-N-(sulfonatooxy)methanimidothioate: CHEBI:183097; formula C5H7NO5S2, charge -2; SMILES C=C[C@H](O)C/C([S-])=N/OS(=O)(=O)[O-]
Right side:
- (3R)-3-hydroxy-3-(thiiran-2-yl)propanenitrile: CHEBI:183100; formula C5H7NOS, charge 0; SMILES N#CC[C@@H](O)C1CS1
- sulfate: CHEBI:16189; formula O4S, charge -2; SMILES O=S(=O)([O-])[O-]
Reaction SMILES (left to right): C=C[C@H](O)C/C([S-])=N/OS(=O)(=O)[O-]>>N#CC[C@@H](O)C1CS1.O=S(=O)([O-])[O-]
Status: approved, chemically balanced.
Specific form of: a (Z)-N-(sulfonatooxy)alkenimidothioate = an epithionitrile + sulfate (RHEA:69228)

Literature: PMID:11752388
